A KEGG ortholog group

Pathways
  Transcriptional misregulation in cancer (map05202)

Diseases
  Ewing sarcoma (H00035)
  Bleeding disorder platelet-type (H01235)

Functional classification
  KEGG Orthology (KO) > Brite Hierarchies > Protein families: genetic information processing > Transcription factors
  Transcription factors > Eukaryotic type > Helix-turn-helix > Tryptophan clusters Ets-type

Name of this ortholog: friend leukemia integration 1 transcription factor
KEGG ortholog K09436
Symbol: FLI1

Genes in model organisms
  Homo sapiens (human): FLI1
  Mus musculus (house mouse): Fli1
  Drosophila melanogaster (fruit fly): Ets65A
  Caenorhabditis elegans (nematode): ets-5, ast-1
  Rattus norvegicus (rat): Fli1
  Danio rerio (zebrafish): fli1, fli1rs

References
  Erkizan HV et al. Oncogenic partnerships: EWS-FLI1 protein interactions initiate key pathways of Ewing's sarcoma. Clin Cancer Res 16:4077-83 (2010) doi:10.1158/1078-0432.CCR-09-2261
  Delattre O et al. Gene fusion with an ETS DNA-binding domain caused by chromosome translocation in human tumours. Nature 359:162-5 (1992) PMID:1522903
